furaneol and mesifurane biosynthesis

Organisms with evidence: Fragaria x ananassa
Source: PlantCyc 17.0

Steps:
1. β-D-fructofuranose 1,6-bisphosphate => 1-deoxy-2,3-hexodiulose-6-phosphate + phosphate (RXN-18820)
   no enzyme is linked to this step in the database
2. 1-deoxy-2,3-hexodiulose-6-phosphate => 4-hydroxy-5-methyl-2-methylene-3(2H)-furanone + phosphate + H2O (RXN-9566)
   no enzyme is linked to this step in the database
3. 4-hydroxy-5-methyl-2-methylene-3(2H)-furanone + NAD(P)H + H+ => furaneol + NAD(P)+ (EC 1.3.1.105; RXN-9563)
   enzyme: enone oxidoreductase [Fragaria x ananassa], encoded by FaQR; evidence: PMID 16517758, 17636940. Note: An enzyme was purified from strawberry fruits and a single polypeptide was purified. By sequence analysis it was shown that this protein had homology to ripening induced auxin-dependent quinone oxidoreductase, (FaQR). Laser microsdissection followed by RNA extraction and amplification showed the FaQR presence in the parenchyma of strawberry fruit. The FaQR was functionally expressed in E.coli and the protein was shown to catalyze the the formation of HDMF or furaneol and its derivatives, homofuraneol, HMPF, BHMF.
4. furaneol <=> furaneol (enol form) (RXN-9571; spontaneous)
5. S-adenosyl-L-methionine + furaneol (enol form) => H+ + mesifurane (enol form) + S-adenosyl-L-homocysteine (EC 2.1.1; RXN-9574)
   enzyme: furaneol O-methyltransferase [Fragaria x ananassa], encoded by G-10750; evidence: PMID 12083877, 12220266, 9684364, 16798852, 22474217. Note: A study of the metabolism of furaneol in detached ripening strawberry fruits demonstrated the incorporation of radioactively-labeled S-adenosyl-L-methionine (SAM) and furaneol into methoxyfuraneol, suggesting the activity of a methyltransferase enzyme [PMID 11368615]. An enzyme responsible for the activity was partially purified from Fragaria x ananassa. A native molecular mass of 80 kDa was determined by gel permeation chromatography, compatible with a homodimer consisting of two 40 kDa subunits, which is typical for plant O-methyltransferases. The enzyme did not require any cofactors. However, the partially-purified enzyme had a rather high Km for furaneol, of 5mM. In a subsequent study a cDNA clone encoding the enzyme was isolated from a cDNA library prepared from Fragaria x ananassa fruits at the pink-ripening stage. Northern analysis showed that the transcript accumulates only in ripening fruits and is absent in root, leaf, petiole and flower. Upon sequencing, it was found that the gene has been sequenced before in a study of ripening-related genes in strawberry. The protein was expressed in Escherichia coli as a GST-fusion protein and shown to function in the catalytic methylation of furaneol (enol form) (HDMF) to mesifurane (enol form) (DMMF), with a much lower Km of 450 μM that that observed for the partially-purified enzyme. It is assumed that the enzyme acts only on the enolic form of furaneol. Using the cauliflower mosaic virus to up- and down-regulate the enzyme, it was found that FaOMT is the sole enzyme involved in the methylation of HDMF, as the reduction of FaOMT mRNA lead to a near total absence of mesofurane production. In addition, the enzyme appears to participate in the formation of ferulate in the fruit. Further proof for the functional role of the enzyme in mesifurane biosynthesis was a strong correlation between expression of the gene and mesifurane content.
6. mesifurane (enol form) <=> mesifurane (RXN-9575; spontaneous)
7. furaneol + UDP-α-D-glucose => furaneol glucopyranoside + UDP + H+ (EC 2.4.1; RXN-9577)
   enzyme: furaneol glucosyltransferase [Fragaria x ananassa], gene not recorded. Note: The compounds furaneol (enol form) and furaneol glucopyranoside were isolated from Fragaria x ananassa fruit showing that glucose was transfered by an glucosyltransferase. The enzyme remains to be purified.
   follows step 3
8. furaneol glucopyranoside + malonyl-CoA => malonyl-furaneol glucopyranoside + coenzyme A (EC 2.3.1; RXN-16210)
   no enzyme is linked to this step in the database

Genes (2): FaQR, G-10750

Identifier: PWY-5975
Pathway class: Aroma Compound Biosynthesis
References: PMID 16517758, 12083877

Summary:
During fruit ripening, metabolic changes include, chlorophyll degradation, softening, anthocyanin accumulation, organic acid and sugar accumulation and the production of flavor compounds [PMID 16517758]. furaneol (enol form) was first identified from pineapples as an aromatic compound and has also been detected in several other fruits. The characteristic caramel flavor and mild odor of furaneol (enol form), mesifurane and mesifuran make them the most important flavor compounds of Fragaria x ananassa [PMID 12083877].
